Osteoporosis and Alveolar Bone Health in Periodontitis Niche: A Predisposing Factors-Centered Review
Osteoporosis and Alveolar Bone Health in Periodontitis Niche: A Predisposing Factors-Centered Review. Li Zhu, et al. Cells. 2022 Nov;11(21):3380. PMC9657655, F5

Impacts of psychological stress on periodontal status. Psychological stress affects periodontitis via three pathways, including lifestyle change, endocrine change and neurogenic pathway. Health-impairing lifestyles, such as smoking and alcohol consumption, exacerbate periodontitis-associated alveolar bone loss. Endocrine change mainly manifests as altered levels of stress hormones, such as GCs and catecholamine. GCs and catecholamine modulate bone remodeling and immuno-inflammatory response, adding to periodontal deterioration. Neuropeptides are the major effectors in the neurogenic pathway. Current evidence indicates the presence of both protective and harmful factors among neuropeptides. GCs, glucocorticoids.
